One subsystem of iECO103_1326, a genome-scale metabolic model of Escherichia coli O103:H2 str. 12009: 4 reactions and 6 genes.

- H2O + Raffinose → D-Fructose + Melibiose in the periplasm. Raffinose hydrolase (EC 3.2.1.26), encoded by ECO103_2888.
- D Galactosamine [periplasm] + Phosphoenolpyruvate [cytosol] → D Galactosamine 6 phosphate [cytosol] + Pyruvate [cytosol]. D Galactosamine transport via PEPPyr  periplasm, encoded by ECO103_3881 and agaB [ECO103_3885] and agaC [ECO103_3886] and agaD [ECO103_3887].
- D Galactosamine 6 phosphate + H2O → Ammonium + D-Tagatose 6-phosphate in the cytosol. N Acetyl D Galactosamine 6 phosphate isomerase (EC 5.3.1.-), encoded by agaI [ECO103_3888].
- N Acetyl D galactosamine 6 phosphate + H2O → D Galactosamine 6 phosphate + Ammonium in the cytosol. D Galactosamine 6 phosphate isomerase, encoded by agaI [ECO103_3888].

Genes: ECO103_2888, ECO103_3881, agaB, agaC, agaD, agaI

Subsystem: Alternate Carbon source